MNXR105727: Y+LAT2 Utilized transport

Reaction: Na(+) [side 1] + L-homoserine [side 2] + L-cysteine [side 1] = Na(+) [side 2] + L-homoserine [side 1] + L-cysteine [side 2]
Mass and charge balanced. Transport between compartments.
Compounds:
- Na(+) (MNXM27; chebi:29101), Na, charge 1, SMILES [Na+]
- L-homoserine (MNXM353; chebi:57476), C4H9NO3, charge 0, SMILES [NH3+][C@@H](CCO)C(=O)[O-]
- L-cysteine (MNXM738068; chebi:35235), C3H7NO2S, charge 0, SMILES [NH3+][C@@H](CS)C(=O)[O-]

The same reaction in each source database:
- BiGG r1805 (Y+LAT2 Utilized transport): L-Cysteine [cytosol] + Sodium [cytosol] + L-Homoserine [extracellular] = L-Homoserine [cytosol] + L-Cysteine [extracellular] + Sodium [extracellular]
- VMH r1805: Sodium [extracellular] + L-cysteine [extracellular] + L-homoserine [cytosol] => Sodium [cytosol] + L-cysteine [cytosol] + L-homoserine [extracellular]
